Pathway figure: (At left) A model for CLV pathway signaling at the shoot meristem
Paper: POLTERGEIST and PLL1 are required for stem cell function with potential roles in cell asymmetry and auxin signaling. Jennifer M Gagne, et al. Commun Integr Biol. 2008 Jul-Sep;1(1):53-55. PMC2633800, F1

Caption: (At left) A model for CLV pathway signaling at the shoot meristem. Apically-generated CLV3 signal primarily activates CLV1 on the apical face of L3 stem cells within the shoot meristem. CLV1 in turn negatively regulates POL/PLL1 primarily on the apical portion of the cell. Upon periclinal division, the asymmetric distribution of POL/PLL1 drives apical/basal fates, including the activation of WUS in the basal daughter.
